IMP biosynthesis via de novo pathway in Streptococcus equi subsp. zooepidemicus (strain H70)

Class: Purine metabolism

Sub-pathway: 5-amino-1-(5-phospho-D-ribosyl)imidazole-4-carboxamide from 5-amino-1-(5-phospho-D-ribosyl)imidazole-4-carboxylate
Step 1 of 2: Phosphoribosylaminoimidazole-succinocarboxamide synthase, gene purC (SZO_00250), UniProt C0MCA1, EC 6.3.2.6
  5-amino-1-(5-phospho-D-ribosyl)imidazole-4-carboxylate + L-aspartate + ATP = (2S)-2-[5-amino-1-(5-phospho-beta-D-ribosyl)imidazole-4-carboxamido]succinate + ADP + phosphate + 2 H(+) [RHEA:22628]
  Evidence for the pathway: by sequence model

Sub-pathway: 5-formamido-1-(5-phospho-D-ribosyl)imidazole-4-carboxamide from 5-amino-1-(5-phospho-D-ribosyl)imidazole-4-carboxamide (10-formyl THF route)
Step 1 of 1: Bifunctional purine biosynthesis protein PurH, gene purH (SZO_00300), UniProt C0MC89, EC 2.1.2.3, 3.5.4.10
  (6R)-10-formyltetrahydrofolate + 5-amino-1-(5-phospho-beta-D-ribosyl)imidazole-4-carboxamide = 5-formamido-1-(5-phospho-D-ribosyl)imidazole-4-carboxamide + (6S)-5,6,7,8-tetrahydrofolate [RHEA:22192]
  IMP + H2O = 5-formamido-1-(5-phospho-D-ribosyl)imidazole-4-carboxamide [RHEA:18445]
  Evidence for the pathway: by sequence model

Sub-pathway: IMP from 5-formamido-1-(5-phospho-D-ribosyl)imidazole-4-carboxamide
Step 1 of 1: Bifunctional purine biosynthesis protein PurH, gene purH (SZO_00300), UniProt C0MC89, EC 2.1.2.3, 3.5.4.10
  (6R)-10-formyltetrahydrofolate + 5-amino-1-(5-phospho-beta-D-ribosyl)imidazole-4-carboxamide = 5-formamido-1-(5-phospho-D-ribosyl)imidazole-4-carboxamide + (6S)-5,6,7,8-tetrahydrofolate [RHEA:22192]
  IMP + H2O = 5-formamido-1-(5-phospho-D-ribosyl)imidazole-4-carboxamide [RHEA:18445]
  Evidence for the pathway: by sequence model
